MNXR166511: L-serine-phosphatidylethanolamine phosphatidyltransferase

Reaction: a 1,2-diacyl-sn-glycero-3-phospho-L-serine (MNXM1108038) + ethanolamine (MNXM218) = a 1,2-diacyl-sn-glycero-3-phosphoethanolamine (MNXM1108118) + L-serine (MNXM737787)
Mass and charge balanced.
Compounds:
- a 1,2-diacyl-sn-glycero-3-phospho-L-serine (MNXM1108038; chebi:57262), C8H11NO10P*2, charge -1, SMILES [*]C(=O)OC[C@H](COP(=O)([O-])OC[C@H]([NH3+])C(=O)[O-])OC([*])=O
- ethanolamine (MNXM218; chebi:57603), C2H8NO, charge 1, SMILES [NH3+]CCO
- a 1,2-diacyl-sn-glycero-3-phosphoethanolamine (MNXM1108118; chebi:64612), C7H12NO8P*2, charge 0, SMILES [*]C(=O)OC[C@H](COP(=O)([O-])OCC[NH3+])OC([*])=O
- L-serine (MNXM737787; chebi:33384), C3H7NO3, charge 0, SMILES [NH3+][C@@H](CO)C(=O)[O-]
EC numbers: 2.7.8.29 (L-serine-phosphatidylethanolamine phosphatidyltransferase)

The same reaction in each source database:
- Rhea 27606: a 1,2-diacyl-sn-glycero-3-phosphoethanolamine + L-serine = a 1,2-diacyl-sn-glycero-3-phospho-L-serine + ethanolamine
